and1 (ZFIN:ZDB-GENE-030131-9105)
Organism: Danio rerio
Type: Gene Ontology causal activity model

Annotated activities:
- and1 acts causally upstream of or within cartilage development [genetic interaction: PMID 20574421]
- and1 acts causally upstream of or within fin development [genetic interaction: PMID 20574421]